A biochemical reaction

[Equation]
Scopoletin + 2-Oxoglutarate + Oxygen <=> Fraxetin + Succinate + CO2

[Compounds]
- Oxygen (C00007, O2)
- CO2 (C00011, CO2)
- 2-Oxoglutarate (C00026, C5H6O5)
- Succinate (C00042, C4H6O4)
- Scopoletin (C01752, C10H8O4)
- Fraxetin (C09265, C10H8O5)

[Substrate-product pairs]
- Scopoletin / Fraxetin (RC00236)

[Pathways]
- Biosynthesis of various plant secondary metabolites (map00999)
- Biosynthesis of secondary metabolites (map01110)

Name of this reaction: scopoletin,2-oxoglutarate:oxygen oxidoreductase (8-hydroxylating)
KEGG reaction R12222

[Enzymes]
- scopoletin 8-hydroxylase (EC 1.14.11.60)

[Orthologs]
- scopoletin 8-hydroxylase (S8H, K23145): Arabidopsis AT3G12900
